Organism: Anoxybacillus flavithermus (strain DSM 21510 / WK1)

Sub-pathway: CoA from (R)-pantothenate
Step 4 of 5: Phosphopantetheine adenylyltransferase, gene coaD (Aflv_1850), UniProt B7GGK2, EC 2.7.7.3
  (R)-4'-phosphopantetheine + ATP + H(+) = 3'-dephospho-CoA + diphosphate [RHEA:19801]
  Cofactors: Mg(2+)
  Location: Cytoplasm
  Function: Reversibly transfers an adenylyl group from ATP to 4'-phosphopantetheine, yielding dephospho-CoA (dPCoA) and pyrophosphate.
  Evidence for the pathway: by sequence model

Pathway: coenzyme A biosynthesis (cofactor biosynthesis) in Anoxybacillus flavithermus (strain DSM 21510 / WK1).
